MNXR137519: fatty-acid-synthase---tetra-methyl-hexacosanoic-acid

Reaction: (S)-methylmalonyl-CoA (MNXM1107904) + 2 NADPH (MNXM738702) + tri-methyl-lignoceric-acid-TB (MNXM7838) = CO2 (MNXM13) + 2 NADP(+) (MNXM5) + Tetra-methyl hexacosanoate (MNXM6448) + CoA (MNXM727276) + H2O (WATER)
Not balanced or not checked.

The same reaction in each source database:
- ModelSEED rxn13476 (fatty-acid-synthase---tetra-methyl-hexacosanoic-acid; FASm2602): 2 NADPH + 3 H+ + D-methylmalonyl-CoA + tri-methyl-lignoceric-acid-TB = H2O + 2 NADP + CoA + CO2 + tetra-methyl hexacosanoate
